Nop56: innate immunity interactions
Curated in InnateDB. Organism: Mus musculus.

Eed interacts with Nop56 (physical association). coimmunoprecipitation, stem cell, embryo, PMID 24457600; affinity chromatography technology, PMID 24457600